# 6-phosphofructokinase, P4 homotetramer
Organism: Rattus norvegicus
Complex Portal accession: CPX-2054
Also called: Phosphofructokinase, platelet-type homotetramer; PFK-P4; 6-phosphofructokinase; phosphofructokinase; phosphohexokinase; 6PF-1-K; Pfk-1; PFK
Assembly: Homotetramer

Catalyzes the phosphorylation of fructose 6-phosphate to fructose 1,6-bisphosphate in the presence of MgATP, the first irreversible step for glycolysis. Predominant form in brain.

Gene Ontology: 6-phosphofructokinase complex (GO:0005945); 6-phosphofructokinase activity (GO:0003872); glycolysis (GO:0006096)

Components:
Pfkp (ATP-dependent 6-phosphofructokinase, platelet type, UniProt P47860), 4 copies

EC: 2.7.1.11
Evidence: biological system reconstruction evidence based on orthology evidence used in manual assertion (ECO:0005544)
References: PMID 11949936